The GO interaction network of coexpression genes (the cnetplot of coexpression genes from BP enriched pathway)
Using Network Pharmacology to Explore Potential Treatment Mechanism for Coronary Heart Disease Using Chuanxiong and Jiangxiang Essential Oils in Jingzhi Guanxin Prescriptions. Jia Tai, et al. Evid Based Complement Alternat Med. 2019;2019:7631365. PMC6854988, F11

Possible Homo sapiens genes, matched automatically to the figure's text: AHR, ABCC2, PPARA, RXRG, RXRA
